sodium arsenite (part 7 of 17)
Rattus norvegicus, Comparative Toxicogenomics Database, MeSH C017947

- [sodium arsenite results in increased abundance of Arsenic] which results in increased expression of SQSTM1 protein (PMID 31844926)
- Sodium Selenite inhibits the reaction [sodium arsenite results in decreased expression of STAR mRNA] (PMID 39354181)
- [sodium arsenite results in increased abundance of Arsenic] which results in increased expression of STING1 protein (PMID 39693001)
- [Ascorbic Acid co-treated with alpha-Tocopherol] inhibits the reaction [sodium arsenite results in decreased expression of SUMF1 mRNA] (PMID 37704839)
- Curcumin inhibits the reaction [sodium arsenite results in increased expression of SYNGAP1 protein] (PMID 29723552)
- ethyl 6-(N-(2-chloro-4-fluorophenyl)sulfamoyl)cyclohex-1-ene-1-carboxylate inhibits the reaction [sodium arsenite results in increased expression of TAK1 protein] (PMID 39083929)
- [Ascorbic Acid co-treated with alpha-Tocopherol] inhibits the reaction [sodium arsenite results in increased expression of TCN2 mRNA] (PMID 37704839)
- [alpha-Tocopherol co-treated with Ascorbic Acid] inhibits the reaction [sodium arsenite results in increased expression of TEN1 mRNA] (PMID 39325335)
- Calcitriol inhibits the reaction [sodium arsenite results in decreased expression of TG protein] (PMID 39771102)
- ethyl 6-(N-(2-chloro-4-fluorophenyl)sulfamoyl)cyclohex-1-ene-1-carboxylate inhibits the reaction [sodium arsenite results in decreased expression of TG protein] (PMID 39771102)
- coenzyme Q10 inhibits the reaction [sodium arsenite results in increased expression of TGFB1 mRNA] (PMID 27174133)
- Ginkgo biloba extract inhibits the reaction [sodium arsenite results in increased expression of TGFB1 protein] (PMID 34251737)
- naringin inhibits the reaction [sodium arsenite results in increased expression of TGFB1 mRNA] (PMID 27174133)
- p-coumaric acid inhibits the reaction [sodium arsenite results in increased expression of TGFB1 mRNA] (PMID 24497207)
- Quercetin analog inhibits the reaction [sodium arsenite results in increased expression of TGFB1 protein] (PMID 20371363)
- candesartan cilexetil inhibits the reaction [sodium arsenite results in increased expression of TGFBR2 protein] (PMID 27889505)
- Curcumin inhibits the reaction [sodium arsenite results in decreased expression of TH protein] (PMID 19631675, 27966075)
- SB 203580 inhibits the reaction [sodium arsenite results in increased phosphorylation of and results in increased activity of TH protein] (PMID 9288946)
- sodium arsenite results in increased phosphorylation of and results in increased activity of TH protein (PMID 9288946)
- [Ascorbic Acid co-treated with alpha-Tocopherol] inhibits the reaction [sodium arsenite results in decreased expression of THUMPD1 mRNA] (PMID 37704839)
- Cycloheximide inhibits the reaction [sodium arsenite affects the localization of TIA1 protein] (PMID 19171178)
- TIA1 mutant form inhibits the reaction [sodium arsenite results in decreased susceptibility to [TNF protein co-treated with Cycloheximide]] (PMID 22555848)
- [sodium arsenite co-treated with Lipopolysaccharides] results in increased expression of TIMP1 mRNA (PMID 35963424)
- ethyl 6-(N-(2-chloro-4-fluorophenyl)sulfamoyl)cyclohex-1-ene-1-carboxylate inhibits the reaction [sodium arsenite results in increased expression of TLR4 protein] (PMID 36988786, 39083929)
- Ginkgo biloba extract inhibits the reaction [sodium arsenite results in increased expression of TLR4 mRNA] (PMID 34251737)
- Ginkgo biloba extract inhibits the reaction [sodium arsenite results in increased expression of TLR4 protein] (PMID 34251737)
- [Ascorbic Acid co-treated with alpha-Tocopherol] inhibits the reaction [sodium arsenite results in decreased expression of TMEM245 mRNA] (PMID 37704839)
- Acetylcysteine inhibits the reaction [[sodium arsenite results in increased abundance of Arsenic] which results in increased expression of TNF protein] (PMID 32402895)
- [alpha-Tocopherol co-treated with Ascorbic Acid] inhibits the reaction [sodium arsenite results in increased expression of TNF protein] (PMID 39325335)
- Ascorbic Acid inhibits the reaction [sodium arsenite results in increased expression of TNF protein] (PMID 19429265)
- Calcitriol inhibits the reaction [sodium arsenite results in increased secretion of TNF protein] (PMID 39771102)
- carvacrol inhibits the reaction [sodium arsenite results in increased expression of TNF mRNA] (PMID 39318027)
- Curcumin inhibits the reaction [sodium arsenite results in increased expression of TNF protein] (PMID 31199764)
- ebselen inhibits the reaction [sodium arsenite results in increased expression of TNF protein] (PMID 30558456)
- Ellagic Acid inhibits the reaction [sodium arsenite results in increased expression of TNF protein] (PMID 29455002, 29864931)
- ethyl 6-(N-(2-chloro-4-fluorophenyl)sulfamoyl)cyclohex-1-ene-1-carboxylate inhibits the reaction [sodium arsenite results in increased expression of TNF protein] (PMID 36988786, 39083929)
- ethyl 6-(N-(2-chloro-4-fluorophenyl)sulfamoyl)cyclohex-1-ene-1-carboxylate inhibits the reaction [sodium arsenite results in increased secretion of TNF protein] (PMID 39771102)
- Galactose promotes the reaction [sodium arsenite results in increased expression of TNF mRNA] (PMID 35259467)
- Grape Seed Extract inhibits the reaction [sodium arsenite results in increased expression of TNF protein] (PMID 21605584)
- Hesperidin inhibits the reaction [sodium arsenite results in increased expression of TNF protein] (PMID 30066062)
- [lead chloride co-treated with Cadmium Chloride co-treated with Mercuric Chloride co-treated with sodium arsenite] results in increased expression of TNF protein (PMID 36646412)
- p-coumaric acid inhibits the reaction [sodium arsenite results in increased expression of TNF mRNA] (PMID 24497207)
- Polysaccharides inhibits the reaction [sodium arsenite results in increased expression of TNF mRNA] (PMID 31163222)
- Polysaccharides inhibits the reaction [sodium arsenite results in increased secretion of TNF protein] (PMID 31163222)
- sodium arsenite inhibits the reaction [Acetaminophen results in decreased expression of TNF protein] (PMID 24448467)
- sodium arsenite inhibits the reaction [Lipopolysaccharides results in increased expression of TNF protein] (PMID 12842450)
- sodium arsenite results in decreased susceptibility to [TNF protein co-treated with Cycloheximide] (PMID 22555848)
- [sodium arsenite results in increased abundance of Arsenic] which results in increased expression of TNF mRNA (PMID 36822304)
- [sodium arsenite results in increased abundance of Arsenic] which results in increased expression of TNF protein (PMID 32402895)
- Sodium Selenite affects the reaction [[lead chloride co-treated with Cadmium Chloride co-treated with Mercuric Chloride co-treated with sodium arsenite] results in increased expression of TNF protein] (PMID 36646412)
- [Sodium Selenite co-treated with zinc chloride] affects the reaction [[lead chloride co-treated with Cadmium Chloride co-treated with Mercuric Chloride co-treated with sodium arsenite] results in increased expression of TNF protein] (PMID 36646412)
- Succimer inhibits the reaction [[sodium arsenite results in increased abundance of Arsenic] which results in increased expression of TNF protein] (PMID 32402895)
- Succimer inhibits the reaction [sodium arsenite results in increased expression of TNF mRNA] (PMID 31163222)
- Succimer inhibits the reaction [sodium arsenite results in increased secretion of TNF protein] (PMID 31163222)
- Taurine inhibits the reaction [sodium arsenite results in increased expression of TNF protein] (PMID 19429265)
- Taurine inhibits the reaction [sodium arsenite results in increased secretion of TNF protein] (PMID 19672740)
- Telmisartan inhibits the reaction [sodium arsenite results in increased expression of TNF] (PMID 26439596)
- thymoquinone inhibits the reaction [sodium arsenite results in increased expression of TNF protein] (PMID 30558456)
- zinc chloride inhibits the reaction [[lead chloride co-treated with Cadmium Chloride co-treated with Mercuric Chloride co-treated with sodium arsenite] results in increased expression of TNF protein] (PMID 36646412)
- zingerone inhibits the reaction [[sodium arsenite results in increased abundance of Arsenic] which results in increased expression of TNF mRNA] (PMID 36822304)
- zingerone inhibits the reaction [sodium arsenite results in increased expression of TNF mRNA] (PMID 38897041)
- sodium arsenite inhibits the reaction [Sodium Fluoride results in increased expression of TNFRSF11A mRNA] (PMID 36456742)
- sodium arsenite inhibits the reaction [Sodium Fluoride results in increased expression of TNFRSF11A protein] (PMID 36456742)
- sodium arsenite affects the reaction [Sodium Fluoride results in increased expression of TNFSF11 protein] (PMID 36456742)
- [sodium arsenite results in increased abundance of Arsenic] which results in increased expression of TNNI3 protein (PMID 37906532)
- sulforaphane inhibits the reaction [[sodium arsenite results in increased abundance of Arsenic] which results in increased expression of TNNI3 protein] (PMID 37906532)
- [sodium arsenite results in increased abundance of Arsenic] which results in increased expression of TNP1 mRNA (PMID 38798119)
- Acetylcysteine inhibits the reaction [[sodium arsenite results in increased abundance of Arsenic] which results in increased expression of TP53 mRNA] (PMID 32402895)
- carvacrol inhibits the reaction [sodium arsenite results in increased expression of TP53 mRNA] (PMID 39318027)
- Hesperidin inhibits the reaction [sodium arsenite results in increased expression of TP53 protein] (PMID 30066062)
- Ozone inhibits the reaction [sodium arsenite results in decreased expression of TP53 mRNA] (PMID 36437433)
- Polysaccharides inhibits the reaction [sodium arsenite results in increased expression of TP53 mRNA] (PMID 31163222)
- Polysaccharides inhibits the reaction [sodium arsenite results in increased phosphorylation of TP53 protein] (PMID 31163222)
- [sodium arsenite results in increased abundance of Arsenic] which results in increased expression of TP53 mRNA (PMID 31542844, 32402895)
- Succimer inhibits the reaction [[sodium arsenite results in increased abundance of Arsenic] which results in increased expression of TP53 mRNA] (PMID 32402895)
- Succimer inhibits the reaction [sodium arsenite results in increased expression of TP53 mRNA] (PMID 31163222)
- Succimer inhibits the reaction [sodium arsenite results in increased phosphorylation of TP53 protein] (PMID 31163222)
- zingerone inhibits the reaction [sodium arsenite results in increased expression of TP53 mRNA] (PMID 38897041)
- Calcitriol inhibits the reaction [sodium arsenite results in decreased expression of TPO protein] (PMID 39771102)
- ethyl 6-(N-(2-chloro-4-fluorophenyl)sulfamoyl)cyclohex-1-ene-1-carboxylate inhibits the reaction [sodium arsenite results in decreased expression of TPO protein] (PMID 39771102)
- ethyl 6-(N-(2-chloro-4-fluorophenyl)sulfamoyl)cyclohex-1-ene-1-carboxylate inhibits the reaction [sodium arsenite results in increased expression of TRAF6 protein] (PMID 39083929)
- sodium arsenite affects the reaction [Sodium Fluoride results in increased expression of TRAF6 mRNA] (PMID 36456742)
- sodium arsenite affects the reaction [Sodium Fluoride results in increased expression of TRAF6 protein] (PMID 36456742)
- sodium arsenite inhibits the reaction [Sodium Fluoride results in increased expression of TRAF6 mRNA] (PMID 36456742)
- Calcitriol inhibits the reaction [sodium arsenite results in increased expression of TSHR protein] (PMID 39771102)
- ethyl 6-(N-(2-chloro-4-fluorophenyl)sulfamoyl)cyclohex-1-ene-1-carboxylate inhibits the reaction [sodium arsenite results in increased expression of TSHR protein] (PMID 39771102)
- [Ascorbic Acid co-treated with alpha-Tocopherol] inhibits the reaction [sodium arsenite results in decreased expression of TTC32 mRNA] (PMID 37704839)
- Benzo(a)pyrene promotes the reaction [sodium arsenite results in increased expression of TXN1 protein] (PMID 16456883)
- sodium arsenite promotes the reaction [Benzo(a)pyrene results in increased expression of TXN1 protein] (PMID 16456883)
- Sodium Selenite inhibits the reaction [sodium arsenite results in decreased expression of TXNRD1 mRNA] (PMID 23603382)
- 3,4-dihydroxyphenylethanol inhibits the reaction [sodium arsenite results in decreased expression of UCP2 mRNA] (PMID 28225195)
- Atorvastatin inhibits the reaction [sodium arsenite results in increased expression of VCAM1 protein] (PMID 25058445)
- Dietary Fats promotes the reaction [sodium arsenite results in increased expression of VCAM1 protein] (PMID 38042275)
- Calcitriol inhibits the reaction [sodium arsenite results in decreased expression of VDR protein] (PMID 39771102)
- acetovanillone inhibits the reaction [sodium arsenite results in increased expression of VEGFA protein] (PMID 39201564)
- Matrines inhibits the reaction [sodium arsenite results in increased expression of VEGFA protein] (PMID 39201564)
- [sodium arsenite results in increased abundance of Arsenic] which results in decreased expression of VEGFA protein (PMID 33904385)
- Telmisartan inhibits the reaction [sodium arsenite results in increased expression of VEGFA] (PMID 26439596)
- Tretinoin inhibits the reaction [sodium arsenite results in decreased expression of VEGFA mRNA] (PMID 21964460)
- Tretinoin inhibits the reaction [sodium arsenite results in decreased expression of VEGFA protein] (PMID 21964460)
- [alpha-Tocopherol co-treated with Ascorbic Acid] inhibits the reaction [sodium arsenite results in increased expression of VGF mRNA] (PMID 39325335)
- [Ascorbic Acid co-treated with alpha-Tocopherol] inhibits the reaction [sodium arsenite results in increased expression of VGF mRNA] (PMID 37704839)
- ethyl 6-(N-(2-chloro-4-fluorophenyl)sulfamoyl)cyclohex-1-ene-1-carboxylate inhibits the reaction [sodium arsenite results in increased expression of VIM protein] (PMID 39083929)
- ferulic acid inhibits the reaction [[sodium arsenite results in increased abundance of Arsenic] which results in decreased expression of VIM protein] (PMID 31584213)
- [sodium arsenite co-treated with Cadmium Chloride co-treated with lead acetate] results in increased expression of VIM protein (PMID 39722890)
- [sodium arsenite results in increased abundance of Arsenic] which results in decreased expression of VIM protein (PMID 31584213)
- [Ascorbic Acid co-treated with alpha-Tocopherol] inhibits the reaction [sodium arsenite results in decreased expression of VRK3 mRNA] (PMID 37704839)
- Melatonin inhibits the reaction [sodium arsenite results in increased expression of XBP1 protein] (PMID 17645694)
- [sodium arsenite co-treated with Cadmium Chloride co-treated with lead acetate] results in increased expression of ZEB1 protein (PMID 39722890)
- [sodium arsenite results in increased abundance of Arsenic] which results in decreased expression of ZMYND10 mRNA (PMID 38798119)
- [sodium arsenite results in increased abundance of Arsenic] which results in decreased expression of ZMYND10 protein (PMID 38798119)
- [sodium arsenite results in increased abundance of Arsenic] which results in decreased expression of ZMYND15 mRNA (PMID 38798119)

Effects on cell and tissue processes:
- Curcumin inhibits the reaction [sodium arsenite results in decreased 3-beta-hydroxy-delta5-steroid dehydrogenase activity], in Ovary (PMID 31199764)
- sodium arsenite results in decreased 3-beta-hydroxy-delta5-steroid dehydrogenase activity, in Ovary (PMID 31199764)
- lead acetate promotes the reaction [sodium arsenite results in decreased 3beta-hydroxysteroid dehydrogenase activity], in Testis (PMID 30510688)
- sodium arsenite promotes the reaction [lead acetate results in decreased 3beta-hydroxysteroid dehydrogenase activity], in Testis (PMID 30510688)
- sodium arsenite results in decreased 3beta-hydroxysteroid dehydrogenase activity, in Testis (PMID 30510688)
- [sodium arsenite results in increased abundance of Arsenic] which affects acetylcholine metabolic process, in Cerebral Cortex (PMID 29233033)
- [sodium arsenite results in increased abundance of Arsenic] which affects acetylcholine metabolic process, in Cerebellum (PMID 29233033)
- [sodium arsenite results in increased abundance of Arsenic] which affects acetylcholine metabolic process, in Hippocampus (PMID 29233033)
- [[sodium arsenite results in increased abundance of Arsenic] which affects acetylcholine metabolic process] which results in increased abundance of Acetylcholine, in Cerebral Cortex (PMID 29233033)
- [[sodium arsenite results in increased abundance of Arsenic] which affects acetylcholine metabolic process] which results in increased abundance of Acetylcholine, in Cerebellum (PMID 29233033)
- [[sodium arsenite results in increased abundance of Arsenic] which affects acetylcholine metabolic process] which results in increased abundance of Acetylcholine, in Hippocampus (PMID 29233033)
- Vitamin E inhibits the reaction [[[sodium arsenite results in increased abundance of Arsenic] which affects acetylcholine metabolic process] which results in increased abundance of Acetylcholine], in Cerebral Cortex (PMID 29233033)
- Vitamin E inhibits the reaction [[[sodium arsenite results in increased abundance of Arsenic] which affects acetylcholine metabolic process] which results in increased abundance of Acetylcholine], in Cerebellum (PMID 29233033)
- Vitamin E inhibits the reaction [[[sodium arsenite results in increased abundance of Arsenic] which affects acetylcholine metabolic process] which results in increased abundance of Acetylcholine], in Hippocampus (PMID 29233033)
- [zinc chloride results in increased abundance of Zinc] inhibits the reaction [[[sodium arsenite results in increased abundance of Arsenic] which affects acetylcholine metabolic process] which results in increased abundance of Acetylcholine], in Cerebral Cortex (PMID 29233033)
- [zinc chloride results in increased abundance of Zinc] inhibits the reaction [[[sodium arsenite results in increased abundance of Arsenic] which affects acetylcholine metabolic process] which results in increased abundance of Acetylcholine], in Cerebellum (PMID 29233033)
- [zinc chloride results in increased abundance of Zinc] inhibits the reaction [[[sodium arsenite results in increased abundance of Arsenic] which affects acetylcholine metabolic process] which results in increased abundance of Acetylcholine], in Hippocampus (PMID 29233033)
- [sodium arsenite results in increased abundance of Arsenic] which results in increased acid phosphatase activity, in Brain (PMID 35307918)
- sodium arsenite results in decreased acrosomal membrane, in Spermatozoa (PMID 29702248)
- Curcumin inhibits the reaction [sodium arsenite results in decreased activation of protein kinase B activity], in Hippocampus, Neurons (PMID 29723552)
- sodium arsenite results in decreased activation of protein kinase B activity, in Hippocampus, Neurons (PMID 29723552)
- sodium arsenite results in increased activation of protein kinase B activity, in Lung (PMID 34673086)
- sodium arsenite results in increased adult locomotory behavior (PMID 25179238)
- Bosentan inhibits the reaction [[sodium arsenite results in increased abundance of Arsenic] which results in increased alkaline phosphatase activity], in Serum (PMID 33026618)
- carvacrol inhibits the reaction [sodium arsenite results in increased alkaline phosphatase activity], in Serum (PMID 39318027)
- [sodium arsenite results in increased abundance of Arsenic] which results in decreased alkaline phosphatase activity, in Brain (PMID 35307918)
- [sodium arsenite results in increased abundance of Arsenic] which results in increased alkaline phosphatase activity, in Serum (PMID 33026618)
- sodium arsenite results in increased alkaline phosphatase activity, in Brain (PMID 23619517)
- sodium arsenite results in increased alkaline phosphatase activity, in Serum (PMID 39318027)
- [Zinc co-treated with Vitamin E co-treated with Ascorbic Acid] inhibits the reaction [sodium arsenite results in increased alkaline phosphatase activity], in Brain (PMID 23619517)
- Curcumin inhibits the reaction [sodium arsenite results in increased anatomical structure regression], in Ovarian Follicle (PMID 31199764)
- sodium arsenite results in increased anatomical structure regression, in Ovarian Follicle (PMID 31199764)
- candesartan cilexetil inhibits the reaction [sodium arsenite results in increased angiotensin-activated signaling pathway], in Aorta, Thoracic (PMID 27889505)
- sodium arsenite results in increased angiotensin-activated signaling pathway, in Aorta, Thoracic (PMID 27889505)
- HNRNPD inhibits the reaction [sodium arsenite results in decreased antioxidant activity], in Liver (PMID 38423337)
- MIR155 promotes the reaction [sodium arsenite results in decreased antioxidant activity], in Liver (PMID 38423337)
- SOD1 3' UTR mutant form inhibits the reaction [sodium arsenite results in decreased antioxidant activity], in Liver (PMID 38423337)
- sodium arsenite results in decreased antioxidant activity, in Liver (PMID 38423337)
- Curcumin inhibits the reaction [sodium arsenite affects antral ovarian follicle growth], in Ovary (PMID 31199764)
- sodium arsenite affects antral ovarian follicle growth, in Ovary (PMID 31199764)
- [Ascorbic Acid co-treated with alpha-Tocopherol] inhibits the reaction [sodium arsenite results in increased apoptotic chromosome condensation], in Thymus Gland (PMID 37704839)
- Ellagic Acid inhibits the reaction [sodium arsenite results in increased apoptotic chromosome condensation], in Liver (PMID 29935397)
- Ellagic Acid inhibits the reaction [sodium arsenite results in increased apoptotic chromosome condensation], in Testis, Seminiferous Tubules (PMID 29864931)
- [sodium arsenite results in increased abundance of Arsenic] which results in increased apoptotic chromosome condensation, in Kidney (PMID 36822304)
- [sodium arsenite results in increased abundance of Arsenic] which results in increased apoptotic chromosome condensation, in CA3 Region, Hippocampal (PMID 39693001)
- sodium arsenite results in increased apoptotic chromosome condensation, in Liver (PMID 29935397)
- sodium arsenite results in increased apoptotic chromosome condensation, in Testis, Seminiferous Tubules (PMID 29864931)
- sodium arsenite results in increased apoptotic chromosome condensation, in Kidney (PMID 34006163)
- sodium arsenite results in increased apoptotic chromosome condensation, in Thymus Gland (PMID 37704839)
- zingerone inhibits the reaction [[sodium arsenite results in increased abundance of Arsenic] which results in increased apoptotic chromosome condensation], in Kidney (PMID 36822304)
- Melatonin inhibits the reaction [sodium arsenite results in increased apoptotic DNA fragmentation], in Substantia Nigra (PMID 17645694)
- Melatonin inhibits the reaction [sodium arsenite results in increased apoptotic DNA fragmentation], in Ganglia, Spinal (PMID 18715270)
- sodium arsenite results in increased apoptotic DNA fragmentation, in Substantia Nigra (PMID 17645694)
- sodium arsenite results in increased apoptotic DNA fragmentation, in Ganglia, Spinal (PMID 18715270)
- 2-chloro-5-nitrobenzanilide inhibits the reaction [[Cadmium Chloride co-treated with sodium arsenite] results in increased apoptotic process], in Brain, Astrocytes, Cells, Cultured (PMID 28283887)
- 2-chloro-5-nitrobenzanilide inhibits the reaction [[sodium arsenite co-treated with lead acetate] results in increased apoptotic process], in Brain, Astrocytes, Cells, Cultured (PMID 28283887)
- 2-chloro-5-nitrobenzanilide inhibits the reaction [sodium arsenite results in increased apoptotic process], in Brain, Astrocytes, Cells, Cultured (PMID 28283887)
- [Ascorbic Acid co-treated with alpha-Tocopherol] inhibits the reaction [sodium arsenite results in increased apoptotic process], in Lymphocytes (PMID 37704839)
- [Cadmium Chloride co-treated with sodium arsenite] results in increased apoptotic process, in Brain, Astrocytes, Cells, Cultured (PMID 28283887)
- coenzyme Q10 inhibits the reaction [sodium arsenite results in increased apoptotic process], in Heart (PMID 27174133)
- ethyl 6-(N-(2-chloro-4-fluorophenyl)sulfamoyl)cyclohex-1-ene-1-carboxylate inhibits the reaction [sodium arsenite results in increased apoptotic process], in Liver, Cell Line, Transformed (PMID 36988786)
- [lead acetate co-treated with sodium arsenite] results in increased apoptotic process, in Brain, Astrocytes, Cells, Cultured (PMID 28283887)
- Melatonin inhibits the reaction [sodium arsenite results in increased apoptotic process], in Substantia Nigra (PMID 17645694)
- Melatonin inhibits the reaction [sodium arsenite results in increased apoptotic process], in Ganglia, Spinal (PMID 18715270)
- N-(1,2,3,5,6,7-hexahydro-S-indacen-4-ylcarbamoyl)-4-(2-hydroxy-2-propanyl)-2-furansulfonamide inhibits the reaction [sodium arsenite results in increased apoptotic process], in Liver (PMID 38564859)
- naringin inhibits the reaction [sodium arsenite results in increased apoptotic process], in Heart (PMID 27174133)
- Ozone inhibits the reaction [sodium arsenite results in increased apoptotic process], in Liver (PMID 36437433)
- Ozone inhibits the reaction [sodium arsenite results in increased apoptotic process], in Kidney (PMID 36437433)
- SOCS1 protein inhibits the reaction [sodium arsenite results in increased apoptotic process], in Liver, Cell Line, Transformed (PMID 36988786)
- [sodium arsenite results in increased abundance of Arsenic] which results in increased apoptotic process, in Heart (PMID 37906532)
- sodium arsenite results in increased apoptotic process, in Substantia Nigra (PMID 17645694)
- sodium arsenite results in increased apoptotic process, in Ganglia, Spinal (PMID 18715270)
- sodium arsenite results in increased apoptotic process, in Heart Ventricles (PMID 25089838)
- sodium arsenite results in increased apoptotic process, in Heart (PMID 27174133)
- sodium arsenite results in increased apoptotic process, in Brain, Astrocytes, Cells, Cultured (PMID 28283887)
- sodium arsenite results in increased apoptotic process, in Brain, Astrocytes (PMID 28283887)
- sodium arsenite results in increased apoptotic process, in Pancreas, Cell Line (PMID 30551535)
- sodium arsenite results in increased apoptotic process, in Liver (PMID 36437433, 38564859)
- sodium arsenite results in increased apoptotic process, in Cerebral Cortex, Neurons (PMID 34953944)
- sodium arsenite results in increased apoptotic process, in Kidney (PMID 36437433)
- sodium arsenite results in increased apoptotic process, in Lymphocytes (PMID 37704839)
- sodium arsenite results in increased apoptotic process, in Liver, Cell Line, Transformed (PMID 36988786)
- sulforaphane inhibits the reaction [[sodium arsenite results in increased abundance of Arsenic] which results in increased apoptotic process], in Heart (PMID 37906532)
- Taurine inhibits the reaction [sodium arsenite results in increased apoptotic process], in Pancreas, Cell Line (PMID 30551535)
- sodium arsenite affects arachidonic acid metabolic process, in Liver (PMID 32593899)
- [sodium arsenite affects arachidonic acid metabolic process] which results in increased abundance of 5-hydroxy-6,8,11,14-eicosatetraenoic acid, in Liver (PMID 32593899)
- Ellagic Acid inhibits the reaction [sodium arsenite results in increased arsenite transport], in Testis (PMID 29864931)
- Ellagic Acid inhibits the reaction [[sodium arsenite results in increased arsenite transport] which results in increased import of Arsenic], in Testis (PMID 29864931)
- sodium arsenite results in increased arsenite transport, in Testis (PMID 29864931)
- [sodium arsenite results in increased arsenite transport] which results in increased import of Arsenic, in Testis (PMID 29864931)
- Butyric Acid inhibits the reaction [sodium arsenite inhibits the reaction [Acetylcholine inhibits the reaction [Phenylephrine results in increased artery smooth muscle contraction]]], in Aorta, Thoracic (PMID 23921152)
- Dimercaprol inhibits the reaction [sodium arsenite inhibits the reaction [Acetylcholine inhibits the reaction [Phenylephrine results in increased artery smooth muscle contraction]]], in Aorta, Thoracic (PMID 23921152)
- pimagedine inhibits the reaction [sodium arsenite inhibits the reaction [Acetylcholine inhibits the reaction [Phenylephrine results in increased artery smooth muscle contraction]]], in Aorta, Thoracic (PMID 23921152)
- sodium arsenite inhibits the reaction [Acetylcholine inhibits the reaction [Phenylephrine results in increased artery smooth muscle contraction]], in Aorta, Thoracic (PMID 23921152)
- [sodium arsenite co-treated with Cadmium Chloride co-treated with lead acetate] results in increased astrocyte activation, in Astrocytes, Cell Line, Tumor (PMID 26396915)
- [sodium arsenite results in increased abundance of Arsenic] which results in increased astrocyte activation, in CA3 Region, Hippocampal (PMID 39693001)
- [[sodium arsenite results in increased abundance of Arsenic] which results in increased astrocyte activation] which results in increased expression of GFAP protein, in CA3 Region, Hippocampal (PMID 39693001)
- [[sodium arsenite results in increased abundance of Arsenic] which results in increased astrocyte activation] which results in increased expression of NOS2 protein, in CA3 Region, Hippocampal (PMID 39693001)
- Gefitinib inhibits the reaction [HBEGF protein inhibits the reaction [sodium arsenite results in decreased astrocyte development]], in Brain, Astrocytes (PMID 29228391)
